Caption: Pathway map highlighting the key pathways annotated to the host, microbiota, and co-metabolic activities of the PFAS-impacted turtles in relation to the reference turtle samples. Noting, the list of all significant metabolic pathways, metabolites involved and their KEGG IDs are enlisted in .
Paper: Host–Gut Microbiome Metabolic Interactions in PFAS-Impacted Freshwater Turtles (Emydura macquarii macquarii). David J. Beale, et al. Metabolites. 2022 Aug;12(8):747. PMC9415956, F7
Pathway figure: Host–Gut Microbiome Metabolic Interactions in PFAS-Impacted Freshwater Turtles (Emydura macquarii macquarii)
